Curated chemical-gene interactions, Comparative Toxicogenomics Database
Organism: Homo sapiens

Effects on cell and tissue processes:
- the compound results in decreased gene expression, in Plasma (PMID 26758679)
- the compound results in decreased respiratory system process, in Lung (PMID 26636906)

Compound: 4-hydroxyphenanthrene (MeSH C092103)
